Reaction: 3-Oxoisoapionate <-> CO2 + L-Erythrulose (SABIO-RK)

Pectobacterium atrosepticum: 3-oxoisoapionate decarboxylase (EC 4.1.1.120), oiaC (Q6D8V4). Source: Functional assignment of multiple catabolic pathways for D-apiose (PMID 29867142).
  3-Oxoisoapionate => CO2 + L-Erythrulose
  values for wildtype His6-tagged, 25.0 °C: kcat/Km(3-Oxoisoapionate) 2e+04 M^-1 s^-1